MNXR198638: 9alpha-copalyl-diphosphate diphosphate-lyase (aphidicolan-16beta-ol-forming)

Reaction: diphosphate (MNXM11) + aphidicolan-16beta-ol (MNXM1364482) = 9alpha-copalyl diphosphate (MNXM719) + H2O (WATER)
Mass and charge balanced.
Compounds:
- diphosphate (MNXM11; chebi:33019), HO7P2, charge -3, SMILES [H]OP(=O)([O-])OP(=O)([O-])[O-]
- aphidicolan-16beta-ol (MNXM1364482; chebi:29519), C20H34O, charge 0, SMILES CC1(C)CCC[C@@]2(C)[C@H]1CC[C@H]1C[C@@H]3C[C@@]12CC[C@@]3(C)O
- 9alpha-copalyl diphosphate (MNXM719; chebi:58622), C20H33O7P2, charge -3, SMILES C=C1CC[C@H]2C(C)(C)CCC[C@]2(C)[C@@H]1CC/C(C)=C/COP(=O)([O-])OP(=O)([O-])[O-]
- H2O (WATER; mnx:WATER), H2O, charge 0, SMILES [H]O[H]
EC numbers: 4.2.3.42 (aphidicolan-16beta-ol synthase)

The same reaction in each source database:
- KEGG R06313 (9alpha-copalyl-diphosphate diphosphate-lyase (aphidicolan-16beta-ol-forming)): 9alpha-Copalyl diphosphate + H2O <=> Aphidicolan-16beta-ol + Diphosphate
- Rhea 26213: 9alpha-copalyl diphosphate + H2O = aphidicolan-16beta-ol + diphosphate
